Curated chemical-gene interactions, Comparative Toxicogenomics Database
Organism: Cerastoderma edule

The compound results in increased expression of mRNA:
- MT1 (PMID 21963253)

The compound results in increased expression of protein:
- MT1 (PMID 20045202)

Compound: Cadmium (MeSH D002104)
